Loperamide
Homo sapiens, Comparative Toxicogenomics Database, MeSH D008139

Loperamide results in decreased expression of mRNA:
- ABCB1, BCL2, MAPK8, MTOR (PMID 34719826)
- IL2 (PMID 23965172)

Loperamide results in increased expression of mRNA:
- CDKN1A (PMID 34719826)
- IL4 (PMID 23965172)

Loperamide results in increased phosphorylation of protein:
- MAPK1, MAPK3 (PMID 23965172)

Loperamide binds to protein:
- ABCB1 (PMID 23976943)

Loperamide results in decreased activity of protein:
- CES2 (PMID 15687373)

Loperamide results in increased expression of protein:
- NFKBIA (PMID 22258905)

Loperamide results in increased activity of protein:
- PLD2 (PMID 23965172)

Interactions in context:
- ABCB1 protein results in increased transport of Loperamide (PMID 23976943)
- Loperamide inhibits the reaction [Doxorubicin results in increased expression of ABCB1 mRNA] (PMID 34719826)
- Loperamide promotes the reaction [Doxorubicin results in decreased expression of BCL2 mRNA] (PMID 34719826)
- Loperamide promotes the reaction [Doxorubicin results in increased expression of CDKN1A mRNA] (PMID 34719826)
- [Loperamide results in decreased activity of CES2 protein] which results in increased susceptibility to Bisphenol A-Glycidyl Methacrylate (PMID 21951919)
- [Axitinib results in decreased activity of CYP3A4 protein] which results in decreased metabolism of Loperamide (PMID 31299239)
- Loperamide promotes the reaction [Doxorubicin results in decreased expression of MAPK8 mRNA] (PMID 34719826)
- Loperamide promotes the reaction [Doxorubicin results in decreased expression of MTOR mRNA] (PMID 34719826)
- [Loperamide co-treated with Rifampin] results in increased activity of NR1I2 protein (PMID 20869355)
- Loperamide binds to and results in decreased activity of NR1I3 protein alternative form (PMID 20869355)
- [Loperamide co-treated with PK 11195] results in decreased activity of NR1I3 protein alternative form (PMID 20869355)
- Loperamide inhibits the reaction [SLC22A2 protein results in increased uptake of 4-(4-dimethylaminostyryl)-1-methylpyridinium] (PMID 21599003)

Effects on cell and tissue processes:
- Loperamide promotes the reaction [Doxorubicin results in increased apoptotic process], in Breast, Cell Line, Tumor (PMID 34719826)
- Loperamide results in increased apoptotic process, in Breast, Cell Line, Tumor (PMID 34719826)
- Doxorubicin promotes the reaction [Loperamide results in decreased cellular metabolic process], in Breast, Cell Line, Tumor (PMID 34719826)
- Loperamide promotes the reaction [Doxorubicin results in decreased cellular metabolic process], in Breast, Cell Line, Tumor (PMID 34719826)
- Loperamide results in decreased cellular metabolic process, in Breast, Cell Line, Tumor (PMID 34719826)
- [Loperamide results in increased susceptibility to Doxorubicin] which results in decreased cellular metabolic process, in Breast, Cell Line, Tumor (PMID 34719826)
- Loperamide results in decreased chlorinated hydrocarbon catabolic process, in Microsomes, Liver (PMID 28647665)
- [Loperamide results in decreased chlorinated hydrocarbon catabolic process] which results in decreased hydrolysis of Fluorescent Dyes, in Microsomes, Liver (PMID 28647665)
- Loperamide inhibits the reaction [[Doxorubicin affects mitotic cell cycle process] which results in increased G2/M transition of mitotic cell cycle], in Breast, Cell Line, Tumor (PMID 34719826)
- Loperamide inhibits the reaction [[Doxorubicin affects mitotic cell cycle process] which results in decreased mitotic S phase], in Breast, Cell Line, Tumor (PMID 34719826)
- [Axitinib results in decreased xenobiotic metabolic process] which results in decreased metabolism of Loperamide, in Microsomes, Liver (PMID 31299239)
